MNXR120716: reaction in the MetaNetX namespace

Reaction: 2 S-adenosyl-L-homocysteine (MNXM1102167) + thiocoraline dithiol (MNXM165179) = 2 S-adenosyl-L-methionine (MNXM1363767) + S-demethyl-thiocoraline dithiol (MNXM165125) + H(+) (MNXM1)
Mass and charge balanced.

The same reaction in each source database:
- ModelSEED rxn47682: 2 S-Adenosyl-L-methionine + S-demethyl-thiocoraline dithiol = 2 S-Adenosyl-homocysteine + 2 H+ + thiocoraline dithiol
